Category: PROK
Organism: Homo sapiens
Source: CellChatDB, pathway

Members (4):
PROK1, PROK2, PROKR1, PROKR2